Reaction: glyceraldehyde 3-phosphate (MNXM1372044) + ADP (MNXM40333) = H(+) (MNXM1) + ATP (MNXM3) + D-glyceraldehyde (MNXM435)
Mass and charge balanced.
Compounds:
- glyceraldehyde 3-phosphate (MNXM1372044; chebi:17138), C3H7O6P, charge 0, SMILES O=CC(O)COP(=O)(O)O
- ADP (MNXM40333; chebi:456216), C10H12N5O10P2, charge -3, SMILES NC1=NC=NC2=C1N=CN2[C@@H]1O[C@H](COP(=O)([O-])OP(=O)([O-])[O-])[C@@H](O)[C@H]1O
- H(+) (MNXM1; mnx:PROTON), H, charge 1, SMILES [H+]
- ATP (MNXM3; chebi:30616), C10H12N5O13P3, charge -4, SMILES NC1=NC=NC2=C1N=CN2[C@@H]1O[C@H](COP(=O)([O-])OP(=O)([O-])OP(=O)([O-])[O-])[C@@H](O)[C@H]1O
- D-glyceraldehyde (MNXM435; chebi:17378), C3H6O3, charge 0, SMILES O=C[C@H](O)CO

The same reaction in each source database:
- BiGG: ADP C10H12N5O10P2 + Glyceraldehyde 3-phosphate + H+ = ATP C10H12N5O13P3 + D-Glyceraldehyde

Names: Triokinase; triokinase
EC numbers: 2.7.1.28 (triokinase)
Source identifiers: BiGG TRIOK
MetaNetX MNXR146588
